COPZ1 (coatomer protein complex, subunit zeta 1)
Signalling relations curated in SPIKE. Organism: Homo sapiens.

Upstream: ATM regulates (effect not stated) COPZ1 by phosphorylation [Matsuoka 2007, PMID 17525332]
Interacts with: C1QBP (IP) [PMID 16713569]; EIF1B (Y2H) [PMID 17145710]; EPB41 (Y2H) [PMID 17145710, 17353931]